MNXR191944: glyceraldehyde-3-phosphate dehydrogenase (phosphorylating)

Reaction: NADH (MNXM10) + Glyceric acid 1,3-biphosphate (MNXM1364465) = D-glyceraldehyde 3-phosphate (MNXM1372045) + 3 H(+) (MNXM1) + NAD(+) (MNXM8) + phosphate (MNXM9)
Mass and charge balanced.
EC numbers: 1.2.1.12 (glyceraldehyde-3-phosphate dehydrogenase (phosphorylating)); 1.2.1.13 (glyceraldehyde-3-phosphate dehydrogenase (NADP(+)) (phosphorylating)); 1.2.1.9 (glyceraldehyde-3-phosphate dehydrogenase (NADP(+)))

The same reaction in each source database:
- SABIO-RK 5: D-Glyceraldehyde 3-phosphate + Phosphate + NAD+ = Glycerate 1,3-bisphosphate + NADH + H+
